MNXR177759: RXN0-722.c

Reaction: UDP (MNXM1102128) + 2 H(+) (MNXM1) + Reduced-NrdH-Proteins (MNXM738117) = dUDP (MNXM572) + Oxidized-NrdH-Proteins (MNXM733041) + H2O (WATER)
Mass and charge balanced.
Compounds:
- UDP (MNXM1102128; chebi:58223), C9H11N2O12P2, charge -3, SMILES O=C1C=CN([C@@H]2O[C@H](COP(=O)([O-])OP(=O)([O-])[O-])[C@@H](O)[C@H]2O)C(=O)N1
- H(+) (MNXM1; mnx:PROTON), H, charge 1, SMILES [H+]
- Reduced-NrdH-Proteins (MNXM738117; seedM:cpd28071), C10H14N5O4S2*4, charge -1, SMILES [*]NC(=O)C(C[S-])NC(=O)C([*])NC(=O)C([*])NC(=O)C(C[S-])[NH2+][*]
- dUDP (MNXM572; chebi:60471), C9H11N2O11P2, charge -3, SMILES O=C1C=CN([C@H]2C[C@H](O)[C@@H](COP(=O)([O-])OP(=O)([O-])[O-])O2)C(=O)N1
- Oxidized-NrdH-Proteins (MNXM733041; seedM:cpd27745), C10H14N5O4S2*4, charge 1, SMILES [*]NC(=O)C1CSSCC([NH2+][*])C(=O)NC([*])C(=O)NC([*])C(=O)N1
- H2O (WATER; mnx:WATER), H2O, charge 0, SMILES [H]O[H]
EC numbers: 1.17.4.-

The same reaction in each source database:
- ModelSEED rxn26470 (RXN0-722.c): UDP + Reduced-NrdH-Proteins = H2O + dUDP + Oxidized-NrdH-Proteins
- ModelSEED rxn33406 (RXN0-722; rxn1437_m): UDP + Reduced-NrdH-Proteins = H2O + dUDP + Oxidized-NrdH-Proteins
- ModelSEED rxn33414 (RXN0-722; rxn1437_v): UDP + Reduced-NrdH-Proteins = H2O + dUDP + Oxidized-NrdH-Proteins
- ModelSEED rxn33416 (RXN0-722; rxn1437_p): UDP + Reduced-NrdH-Proteins = H2O + dUDP + Oxidized-NrdH-Proteins
